The Chloroplast Outer Membrane Porin (Oep23) Family (TC 1.B.77)
============================================================

Transporter Classification Database family. Class 1: Channels/Pores; subclass 1.B: β-Barrel Porins. 21 transport systems.

1.B.77.1.1  The chloroplast outer membrane ion channel-forming porin of 207 aas and 9 predcted transmembrane β-strands, Oep23. A member of the DUF1990 Superfamily; found in chloroplast outer membranes from simple algae to higher plants (Goetze et al. 2015).
Example: Oep23 of Medicago truncatula (Barrel medic) (Medicago tribuloides) [Plants]
Substrates: ion

1.B.77.1.2  Bacterial Oep23 homologue of 219 aas and possibly 2 or 3 TMSs.
Example: Oep23 homologue of Rhodopirellula baltica [Planctomycetes]
Substrates: molecule

1.B.77.1.3  Oep23 homologue of 234 aas
Example: Oep23 homologue of Acanthamoeba castellanii [Amoebozoa]
Substrates: molecule

1.B.77.1.4  Oep23 homologue of 255 aas
Example: Oep23 homologue of Chlorella variabilis (Green alga) [Plants (Algae)]
Substrates: molecule

1.B.77.1.5  Oep23 homologue of 197 aas
Example: Oep23 homolgue of Chloracidobacterium thermophilum [Acidobacteria]
Substrates: molecule

1.B.77.1.6  Oep23 homologue of 196 aas
Example: Oep23 homologue of Kitasatospora setae (Streptomyces setae) [Actinobacteria]
Substrates: molecule

1.B.77.1.7  Putative glycogen metabolism protein of 197 aas
Example: Oep23 homologue of Leifsonia rubra [Actinobacteria]

1.B.77.1.8  Oep23 homologue of 198 aas
Example: Oep23 homologue of Deinococcus radiodurans [Deinococcus/Thermus]
Substrates: molecule

1.B.77.1.9  Oep23 of 242 aas
Example: Oep23 of Chondrus crispus (Carrageen Irish moss) (Polymorpha crispa)
Substrates: molecule

1.B.77.1.10  Uncharacterized protein with 9 N-terminal TMSs, homologous to members of the YndJ Family (9.B.227) and a C-terminal domain with extensive sequence similarity to members of the Oep23 family.
Example: UP of Cellulomonas fimi
Protein: F4H7F7 - Putative uncharacterized protein - Cellulomonas fimi (strain ATCC 484 / DSM 20113 / JCM 1341 / NBRC 15513 / NCIMB 8980 / NCTC 7547) - 9 TMS

1.B.77.1.11  
Protein: C5C1V3 - Putative uncharacterized protein - Beutenbergia cavernae (strain ATCC BAA-8 / DSM 12333 / NBRC 16432) - 9 TMS

1.B.77.1.12  
Protein: D0LG59 - TPR repeat-containing protein - Haliangium ochraceum (strain DSM 14365 / JCM 11303 / SMP-2) - 10 TMS

1.B.77.1.13  
Protein: E6P14_RS15250 (Q5UZ60) - Uncharacterized protein - Haloarcula marismortui (strain ATCC 43049 / DSM 3752 / JCM 8966 / VKM B-1809) - 10 TMS

1.B.77.1.14  
Protein: F2RLU7 - Uncharacterized protein - Streptomyces venezuelae (strain ATCC 10712 / CBS 650.69 / DSM 40230 / JCM 4526 / NBRC 13096 / PD 04745) - 12 TMS

1.B.77.1.15  
Protein: yndJ (O31813) - Uncharacterized membrane protein YndJ - Bacillus subtilis (strain 168) - 10 TMS - Cell membrane / Multi-pass membrane protein

1.B.77.1.16  
Protein: A6GJ35 - Putative uncharacterized protein - Plesiocystis pacifica SIR-1 - 9 TMS

1.B.77.1.17  
Protein: G2Z2U6 - Probable transmembrane protein. Putative exopolysaccharide exporter - Flavobacterium branchiophilum (strain FL-15) - 11 TMS

1.B.77.2.1  Oep23 homologue of 279 aas (DUF1990 superfamily).
Example: Oep23 homologue of Thalassiosira oceanica (Marine diatom) [Stramenopiles]
Substrates: molecule

1.B.77.2.2  Oep23 homologue of 362 aas
Example: Oep23 homologue of Phaeodactylum tricornutum [Stramenopiles]
Substrates: molecule

1.B.77.2.3  Oep23 homologue of 238 aas
Example: Oep23 homologue of Emiliania huxleyi [Haptophyceaea]
Substrates: molecule

1.B.77.2.4  Oep23 homologue of 333 aas
Example: Oep23 homologue of Nannochloropsis gaditana [Stramenopiles]
Substrates: molecule